Srgap2 (MGI:MGI:109605)
GO-CAM causal activity model. Organism: Mus musculus.

Annotated activities:
- Srgap2 has protein binding [PMID 8605874]
Other statements:
- Srgap2 (located in mitochondrial inner membrane) [PMID 12865426]